Increase, Pollen abnormal
Key event 1965, AOP-Wiki

Level of organisation: Organ
Upstream events: Altered, Meiotic chromosome dynamics
Downstream events: Decrease, Reproduction

Part of:
- Deposition of ionising energy leads to population decline via pollen abnormal (AOP 435, as key event)